A biochemical reaction

## Equation
Leukotriene A4 + Glutathione <=> Leukotriene C4

## Compounds
- Glutathione (C00051, C10H17N3O6S)
- Leukotriene A4 (C00909, C20H30O3)
- Leukotriene C4 (C02166, C30H47N3O9S)

## Substrate-product pairs
- Glutathione / Leukotriene C4 (RC00840)
- Leukotriene A4 / Leukotriene C4 (RC00841)

## Pathways
- Arachidonic acid metabolism (map00590)
- Metabolic pathways (map01100)

This reaction is (7E,9E,11Z,14Z)-(5S,6S)-5,6-epoxyicosa-7,9,11,14-tetraenoate:glutathione leukotriene-transferase (epoxide-ring-opening).
KEGG reaction R03059

## Enzymes
- leukotriene-C4 synthase (EC 4.4.1.20)

## Orthologs
- leukotriene-C4 synthase (LTC4S, K00807): human LTC4S

## Cross-references
- RHEA: 17620
